Relations of Homo sapiens PKMYT1 in Comparative Toxicogenomics Database, through Pathway Commons
Pathway Commons computed the links between genes from records about chemicals. Many just mean that two genes share a chemical or a treatment in the cited papers.

PKMYT1 has its expression controlled by CYP3A4 [PMID 33884520]; IFNA1 [PMID 20370541]; IFNA13 [PMID 20370541].
PKMYT1 is affected by Arsenic Trioxide [PMID 20458559, 20862710]; Copper [PMID 30911355]; Dasatinib [PMID 29941193]; Enterolactone [PMID 19167446]; FR900359 [PMID 37730182]; Resveratrol [PMID 23557933]; acrylamide [PMID 32763439]; aflatoxin B1 [PMID 22100608, 25378103]; all-trans-retinoic acid [PMID 33167477]; aristolochic acid A [PMID 33212167]; benzo[a]pyrene [PMID 20064835, 27901495, 32234424, 33411230]; benzo[a]pyrene diol epoxide I [PMID 19150397]; bisphenol A [PMID 29275510]; cadmium atom [PMID 24376830]; caffeine [PMID 35688186]; calcitriol [PMID 21592394]; cannabidiol [PMID 36519830]; chelator [PMID 30911355]; cisplatin [PMID 27392435, 27594783]; copper(II) sulfate [PMID 19549813]; coumestrol [PMID 19167446]; cylindrospermopsin [PMID 30905859]; cypermethrin [PMID 36063984]; dioxygen [PMID 26516004]; geraniol [PMID 27683099].
PKMYT1 is affected by paracetamol [PMID 22230336, 33387578]; perfluorooctanoic acid [PMID 36326898]; quercetin [PMID 21632981]; saracatinib [PMID 29941193]; simvastatin [PMID 17428261]; sodium arsenite [PMID 29301061, 34032870]; sunitinib [PMID 31533062]; testosterone [PMID 21592394]; thapsigargin [PMID 22378314]; triclosan [PMID 30510588]; troglitazone [PMID 19140230]; tunicamycin [PMID 22378314]; valproic acid [PMID 29154799]; zidovudine [PMID 20370541].